Biosynthetic pathway of JA
Evidence Supporting a Role of Jasmonic Acid in Arabidopsis Leaf Senescence. Yuehui He, et al. Plant Physiol. 2002 Mar;128(3):876-884. PMC152201, F1

Biosynthetic pathway of JA. 13(S)-HPOT, (9Z,11E,15Z,13S)- 13-hydroperoxy-9,11,15-octadecatrienoic acid; 12-oxo-PDA, 12-oxo-10,15(Z)-octadecatrienoic acid; PED1, peroxisome defective 1, a 3-keto-acyl-thiolase; PKT1/2, 3-keto-acyl-thiolase 1 and 2; OPC-8:0, 3-oxo-2(2′(Z)-pentenyl)-cyclopentane-1-octanoic acid.
